ROS-mediated skin aging
Plant-derived extracellular vesicles in facial aesthetics. Nan Yang, et al. Extracell Vesicles Circ Nucl Acids. 2025;6(4). PMC12809398, F3

Schematic representation of ROS-mediated skin aging. UV-induced ROS modulate the MAPK and NF-κB signaling pathways, triggering inflammation and promoting ECM degradation, ultimately leading to skin aging. UV: Ultraviolet; ROS: reactive oxygen species; NF-κB: nuclear factor kappa B; SASP: senescence-associated secretory phenotype; MAPK: mitogen-activated protein kinase; JNK: c-Jun N-terminal kinase; AP-1: activating protein-1; TNF-α: tumor necrosis factor-α; MMP: matrix metalloproteinase; TGF-β: transforming growth factor-β; ECM: extracellular matrix

Text mining of the figure suggests these Homo sapiens genes: AIMP2, ASPRV1, NFKB1, MAPK1, MAPK3, MAPK11, MAPK12, MAPK13, MAPK14, MAPK8, MAPK9, MAPK10, CRK, GRAP2, AHSA1, POLDIP2, FOS, FOSB, JUN, JUNB, JUND, TP53, TP63, TP73, TNF, MMP1, MMP2, MMP3, MMP7, MMP8, MMP9, MMP10, MMP11, MMP12, MMP13, MMP14, MMP15, MMP16, MMP17, MMP19, MMP20, MMP21, MMP23B, MMP24, MMP25, MMP26, MMP27, MMP28, SMAD1, SMAD4, SMAD5, SMAD6, SMAD7, SMAD9, SMAD2, SMAD3
